Organism: Homo sapiens
Source: DisGeNet, disease

Members (15):
- ATF7IP, BUB1B, CD9, DMRT1, DPPA3, ERCC1, ERCC4, GDF3, KITLG, NANOG, PHC1, POU5F1, SCNN1A, SLC2A3, TRIP13

Category: Neoplasms, Germ Cell and Embryonal